Regulon: RhaR regulon
Species: Roseiflexus sp. RS-1
Database: RegPrecise 3
Biological process: Rhamnose utilization
Effector: Rhamnose
Regulator family: DeoR
Regulator locus tag: RoseRS_2724
Regulog: RhaR - Chloroflexia
Regulator type: Transcription factor
Regulation mode: repressor
Size: 8 genes in 1 operons
Method: comparative genomics reconstruction; positions are relative to the first gene's start codon

Regulated operons:
Operon rhaR-rhaG-rhaH-rhaJ-rhaM-rhaA-rhaEW-rhaB
  Sites: TCGAAA-(4)-TCGAAA at -94 (score 7.6); TCGAAA-(4)-TTGACA at -84 (score 6.9); TTGACA-(4)-TCGAAA at -74 (score 6.9)
  rhaR (RoseRS_2724): Transcriptional regulator of rhamnose utilization, DeoR family
  rhaG (RoseRS_2725): L-rhamnose ABC transporter, duplicated ATP-binding component
  rhaH (RoseRS_2726): L-rhamnose ABC transporter, permease component 1
  rhaJ (RoseRS_2727): L-rhamnose ABC transporter, permease component 2
  rhaM (RoseRS_2729): L-rhamnose mutarotase
  rhaA (RoseRS_2730): L-rhamnose isomerase (EC 5.3.1.14)
  rhaEW (RoseRS_2731): Rhamnulose-1-phosphate aldolase (EC 4.1.2.19) / lactaldehyde dehydrogenase (EC 1.2.1.22)
  rhaB (RoseRS_2732): Rhamnulokinase (EC 2.7.1.5)
